L-threonine degradation via propanoate pathway in Staphylococcus aureus (strain MW2)

Class: Amino-acid degradation

Sub-pathway: propanoate from L-threonine
Step 1 of 4: L-threonine dehydratase catabolic TdcB, gene tdcB (MW1327), UniProt Q8NWQ4, EC 4.3.1.19
  L-threonine = 2-oxobutanoate + NH4(+) [RHEA:22108]
  Cofactors: pyridoxal 5'-phosphate
  Regulation: Each protein molecule can bind up to four molecules of AMP, which act as an allosteric activator to the enzyme.
  Function: Catalyzes the anaerobic formation of alpha-ketobutyrate and ammonia from threonine in a two-step reaction. The first step involved a dehydration of threonine and a production of enamine intermediates (aminocrotonate), which tautomerizes to its imine form (iminobutyrate). Both intermediates are unstable and short-lived. The second step is the nonenzymatic hydrolysis of the enamine/imine intermediates to form 2-ketobutyrate and free ammonia. In the low water environment of the cell, the second step is accelerated by RidA (By similarity).
